Organism: Mammuthus primigenius (Siberian woolly mammoth)

Member: Cytochrome c oxidase subunit 1, gene MT-CO1, UniProt Q38PS0, EC 7.1.1.9
  4 Fe(II)-[cytochrome c] + O2 + 8 H(+)(in) => 4 Fe(III)-[cytochrome c] + 2 H2O + 4 H(+)(out) [RHEA:11436]
  Cofactors: heme, Cu cation
  Location: Mitochondrion inner membrane; Multi-pass membrane protein
  Evidence for the pathway: by similarity

Pathway: oxidative phosphorylation (energy metabolism) in Mammuthus primigenius (Siberian woolly mammoth).
